Participants:
- 1,2-dihexadecanoyl-sn-glycero-3-phospho-(1D-myo-inositol) [1,2-dihexadecanoyl-sn-glycero-3-phospho-D-myo-inositol(1−)]: CHEBI:72835; formula C41H78O13P, charge -1; SMILES CCCCCCCCCCCCCCCC(=O)OC[C@H](COP(=O)([O-])O[C@@H]1[C@H](O)[C@H](O)[C@@H](O)[C@H](O)[C@H]1O)OC(=O)CCCCCCCCCCCCCCC
- H2O [water]: CHEBI:15377; formula H2O, charge 0; SMILES O
- 2-hexadecanoyl-sn-glycero-3-phospho-(1D-myo-inositol) [2-palmitoyl-sn-glycero-3-phospho-(1D-myo-inositol)(1−)]: CHEBI:167448; formula C25H48O12P, charge -1; SMILES CCCCCCCCCCCCCCCC(=O)O[C@H](CO)COP(=O)([O-])O[C@@H]1[C@H](O)[C@H](O)[C@@H](O)[C@H](O)[C@H]1O
- hexadecanoate: CHEBI:7896; formula C16H31O2, charge -1; SMILES CCCCCCCCCCCCCCCC(=O)[O-]
- H(+) [hydron]: CHEBI:15378; formula H, charge 1; SMILES [H+]
Reaction SMILES (left to right): CCCCCCCCCCCCCCCC(=O)OC[C@H](COP(=O)([O-])O[C@@H]1[C@H](O)[C@H](O)[C@@H](O)[C@H](O)[C@H]1O)OC(=O)CCCCCCCCCCCCCCC.[H]O[H]>>CCCCCCCCCCCCCCCC(=O)O[C@H](CO)COP(=O)([O-])O[C@@H]1[C@H](O)[C@H](O)[C@@H](O)[C@H](O)[C@H]1O.CCCCCCCCCCCCCCCC(=O)[O-].[H+]
Status: approved, chemically balanced.

Enzymes curated in Swiss-Prot (4 proteins, 4 organisms):
- Bos taurus (Bovine): DDHD1, Phospholipase DDHD1 (O46606; physiological direction left-to-right; by similarity)
- Caenorhabditis elegans: ipla-1, Intracellular phospholipase A1 (G5EEM9; physiological direction left-to-right; curator inference; PMID:20668164)
- Homo sapiens (Human): DDHD1, Phospholipase DDHD1 (Q8NEL9; physiological direction left-to-right; by similarity)
- Mus musculus (Mouse): Ddhd1, Phospholipase DDHD1 (Q80YA3; physiological direction left-to-right; curator inference; PMID:30221923)

Literature: PMID:30221923, PMID:20668164

These participants make up RHEA:66708: 1,2-dihexadecanoyl-sn-glycero-3-phospho-(1D-myo-inositol) + H2O = 2-hexadecanoyl-sn-glycero-3-phospho-(1D-myo-inositol) + hexadecanoate + H(+)
Gene Ontology function: GO:0008970 glycerophospholipid phospholipase A1 activity
Specific form of: a 1,2-diacyl-sn-glycero-3-phospho-(1D-myo-inositol) + H2O = a 2-acyl-sn-glycero-3-phospho-D-myo-inositol + a fatty acid + H(+) (RHEA:35263)
